A human gene variant entry

Variations
- polymorphism; OmimVar: 111730

Networks
- Blood group carbohydrate antigen biosynthesis (nt06035)

This variant is B4GALNT2 SID1/Sd(a) allele.
KEGG variant 124872v1, Homo sapiens
Type: 
Gene: B4GALNT2  beta-1,4-N-acetyl-galactosaminyltransferase 2 (SID blood group)

References
- Stenfelt L et al. SID: a new carbohydrate blood group system based on a well-characterized but still mysterious antigen of great pathophysiologic interest. Immunohematology 39:1-10 (2023) doi:10.21307/immunohematology-2023-002
